One subsystem of Parageobacillus thermoglucosidasius NCIMB 11955 genome-scale model (BioModels BIOMD0000001084), a genome-scale metabolic model of Parageobacillus thermoglucosidasius: 3 reactions and 3 genes.

1. 3-Oxopropanoate:NAD+ oxidoreductase (decarboxylating, CoA-acetylating), EC 1.2.1.18
   CoA + 3-Oxopropanoate + NAD+ => CO2 + Acetyl-CoA + NADH  (cytosol)
   Genes: RTMO01648 or RTMO01382

2. 3-Oxopropanoate:NADP+ oxidoreductase (decarboxylating, CoA-acetylating), EC 1.2.1.18
   CoA + 3-Oxopropanoate + NADP+ => CO2 + Acetyl-CoA + NADPH  (cytosol)
   Genes: RTMO01648 or RTMO01382

3. D-glyceraldehyde-3-phosphate aldose-ketose-isomerase, EC 5.3.1.1
   Glyceronephosphate <=> Glyceraldehyde 3-phosphate  (cytosol)
   Genes: RTMO02321

Subsystem: 00562 - Inositol phosphate metabolism